malealdehyde
Rattus norvegicus, Comparative Toxicogenomics Database, MeSH C015977

Interactions in context:
- 1-phenylimidazole inhibits the reaction [[[[CYP2E1 protein results in increased oxidation of furan] which results in increased chemical synthesis of malealdehyde] which co-treated with Glutathione] results in increased glutathionylation of malealdehyde] (PMID 21842885)
- [CYP2E1 protein results in increased oxidation of furan] which results in increased chemical synthesis of malealdehyde (PMID 21842885)
- [[[CYP2E1 protein results in increased oxidation of furan] which results in increased chemical synthesis of malealdehyde] which co-treated with Glutathione] results in increased glutathionylation of malealdehyde (PMID 21842885)

Effects on cell and tissue processes:
- malealdehyde affects ATP metabolic process, in Hepatocytes, Cells, Cultured (PMID 32544017)
- [malealdehyde affects ATP metabolic process] which results in decreased abundance of Adenosine Triphosphate, in Hepatocytes, Cells, Cultured (PMID 32544017)
- malealdehyde results in increased DNA modification, in Hepatocytes, Cells, Cultured (PMID 32544017)
- [malealdehyde results in increased DNA modification] which results in increased abundance of 8-Hydroxy-2'-Deoxyguanosine, in Hepatocytes, Cells, Cultured (PMID 32544017)
- malealdehyde affects glutathione metabolic process, in Hepatocytes, Cells, Cultured (PMID 32544017)
- [malealdehyde affects glutathione metabolic process] which affects the abundance of Glutathione, in Hepatocytes, Cells, Cultured (PMID 32544017)
- malealdehyde affects protein oxidation, in Hepatocytes, Cells, Cultured (PMID 32544017)
